Kinase: BAZ1B (bromodomain adjacent to zinc finger domain 1B)
Species: Homo sapiens
Database: PhosphoSitePlus kinase-substrate dataset
Notation: residue and position, then seven residues on each side, with modifiable residues in lower case

Substrates (1):
- H2AX (H2A.X variant histone): Y142 AtQAsQEy_______ (in vitro)
